# toxic shock syndrome toxin-1
KEGG ortholog K11043
Symbol: tst

[Pathways]
- Staphylococcus aureus infection (map05150)

[Functional classification]
- KEGG Orthology (KO) > Brite Hierarchies > Protein families: signaling and cellular processes > Bacterial toxins
- Bacterial toxins > Type I toxins: Toxins that act from the cell surface > Superantigens

[References]
- Alouf JE and Muller-Alouf H. Staphylococcal and streptococcal superantigens: molecular, biological and clinical aspects. Int J Med Microbiol 292:429-40 (2003) doi:10.1078/1438-4221-00232
- Torres BA et al. Superantigens: the good, the bad, and the ugly. Exp Biol Med (Maywood) 226:164-76 (2001) doi:10.1177/153537020122600303
- Acharya KR et al. Structural basis of superantigen action inferred from crystal structure of toxic-shock syndrome toxin-1. Nature 367:94-7 (1994) PMID:8107781
